An enzyme

Reaction:
glutathionylspermidine + H2O = glutathione + spermidine

Reactions in KEGG:
Glutathionylspermidine + H2O <=> Glutathione + Spermidine (R01918)

Substrates:
glutathionylspermidine; H2O

Products:
glutathione; spermidine

Pathways:
Glutathione metabolism (map00480)
Metabolic pathways (map01100)

The enzyme described above: glutathionylspermidine amidase
EC 3.5.1.78
Class: Hydrolases > Acting on carbon-nitrogen bonds, other than peptide bonds > In linear amides
Systematic name: gamma-L-glutamyl-L-cysteinyl-glycine:spermidine amidase
Also called: glutathionylspermidine amidohydrolase (spermidine-forming)

Comment:
Spermidine is numbered so that atom N-1 is in the amino group of the aminopropyl part of the molecule. The enzyme from Escherichia coli is bifunctional and also catalyses the glutathionylspermidine synthase (EC 6.3.1.8) reaction, resulting in a net hydrolysis of ATP.

Orthologs:
glutathionylspermidine amidase/synthetase (gsp, K01460): E. coli gss

History:
EC 3.5.1.78 created 1999

References:
Bollinger JM Jr et al. Glutathionylspermidine metabolism in Escherichia coli. Purification, cloning, overproduction, and characterization of a bifunctional glutathionylspermidine synthetase/amidase. J Biol Chem 270:14031-41 (1995) PMID:7775463
